RHEA:35275: 3-hydroxyoctadecanoyl-CoA + NAD(+) = 3-oxooctadecanoyl-CoA + NADH + H(+)

Participants:
- 3-hydroxyoctadecanoyl-CoA [3-hydroxyoctadecanoyl-CoA(4−)]: CHEBI:71408; formula C39H66N7O18P3S, charge -4; SMILES CCCCCCCCCCCCCCCC(O)CC(=O)SCCNC(=O)CCNC(=O)[C@H](O)C(C)(C)COP(=O)([O-])OP(=O)([O-])OC[C@H]1O[C@@H](n2cnc3c(N)ncnc32)[C@H](O)[C@@H]1OP(=O)([O-])[O-]
- NAD(+) [NAD(1−)]: CHEBI:57540; formula C21H26N7O14P2, charge -1; SMILES NC(=O)c1ccc[n+]([C@@H]2O[C@H](COP(=O)([O-])OP(=O)([O-])OC[C@H]3O[C@@H](n4cnc5c(N)ncnc54)[C@H](O)[C@@H]3O)[C@@H](O)[C@H]2O)c1
- 3-oxooctadecanoyl-CoA [3-oxooctadecanoyl-CoA(4−)]: CHEBI:71407; formula C39H64N7O18P3S, charge -4; SMILES CCCCCCCCCCCCCCCC(=O)CC(=O)SCCNC(=O)CCNC(=O)[C@H](O)C(C)(C)COP(=O)([O-])OP(=O)([O-])OC[C@H]1O[C@@H](n2cnc3c(N)ncnc32)[C@H](O)[C@@H]1OP(=O)([O-])[O-]
- NADH [NADH(2−)]: CHEBI:57945; formula C21H27N7O14P2, charge -2; SMILES NC(=O)C1=CN([C@@H]2O[C@H](COP(=O)([O-])OP(=O)([O-])OC[C@H]3O[C@@H](n4cnc5c(N)ncnc54)[C@H](O)[C@@H]3O)[C@@H](O)[C@H]2O)C=CC1
- H(+) [hydron]: CHEBI:15378; formula H, charge 1; SMILES [H+]
Reaction SMILES (left to right): CCCCCCCCCCCCCCCC(O)CC(=O)SCCNC(=O)CCNC(=O)[C@H](O)C(C)(C)COP(=O)([O-])OP(=O)([O-])OC[C@H]1O[C@@H](N2C=NC3=C2N=CN=C3N)[C@H](O)[C@@H]1OP(=O)([O-])[O-].NC(=O)C1=CC=C[N+]([C@@H]2O[C@H](COP(=O)([O-])OP(=O)([O-])OC[C@H]3O[C@@H](N4C=NC5=C4N=CN=C5N)[C@H](O)[C@@H]3O)[C@@H](O)[C@H]2O)=C1>>CCCCCCCCCCCCCCCC(=O)CC(=O)SCCNC(=O)CCNC(=O)[C@H](O)C(C)(C)COP(=O)([O-])OP(=O)([O-])OC[C@H]1O[C@@H](N2C=NC3=C2N=CN=C3N)[C@H](O)[C@@H]1OP(=O)([O-])[O-].NC(=O)C1=CN([C@@H]2O[C@H](COP(=O)([O-])OP(=O)([O-])OC[C@H]3O[C@@H](N4C=NC5=C4N=CN=C5N)[C@H](O)[C@@H]3O)[C@@H](O)[C@H]2O)C=CC1.[H+]
Status: approved, chemically balanced.

Literature: PMID:12535077
